A human disease entry

## Genes
- (IGHD1A/1B/2) GH1 (growth hormone 1)
- (IGHD3) BTK (Bruton tyrosine kinase)
- (IGHD4) GHRHR (growth hormone releasing hormone receptor)
- (IGHD5) RNPC3 (RNA binding region (RNP1, RRM) containing 3)

## Pathways
- JAK-STAT signaling pathway (hsa04630)

## Networks
- GHRH-GH-IGF signaling (nt06324)
- JAK-STAT signaling (nt06518)

This disease is Isolated growth hormone deficiency.
KEGG disease H02035
Category: Endocrine and metabolic disease

Isolated growth hormone deficiency (IGHD) is conditions associated with childhood growth failure due to lack of growth hormone (GH) action, and not necessarily associated with other pituitary hormone deficiencies or with an organic lesion. About 5-30% of patients are found to have affected first-degree relatives, suggesting genetic causes. IGHD has been classified into three types. IGHD type 1, characterized by autosomal recessive transmission, is further separated into subtypes 1A and 1B. The phenotype of IGHD type 1B is milder than that of IGHD type 1A. IGHD type 2 is inherited in an autosomal dominant pattern. IGHD type 3 is an X-linked recessive disorder with a highly variable phenotype. Some individuals have an associated agammaglobulinemia.

## Parent group
- Growth hormone deficiency
- Hypopituitarism

## Classification
- Human diseases in ICD-11 classification > 05 Endocrine, nutritional or metabolic diseases > Endocrine diseases > Disorders of the pituitary hormone system > 5A61  Hypofunction or certain other specified disorders of pituitary gland
- Pathway-based classification of diseases > Signal transduction > nt06518  JAK-STAT signaling
- Pathway-based classification of diseases > Endocrine system > nt06324  GHRH-GH-IGF signaling

## Cross-references
- ICD-11: 5A61.0
- MeSH: C537404 C567564 C562704 C537149
- OMIM: 262400 612781 173100 307200 618157 618160

## References
- Hernandez LM et al. Isolated growth hormone deficiency. Pituitary 10:351-7 (2007) doi:10.1007/s11102-007-0073-3
- Hess O et al. Variable phenotypes in familial isolated growth hormone deficiency caused by a G6664A mutation in the GH-1 gene. J Clin Endocrinol Metab 92:4387-93 (2007) doi:10.1210/jc.2007-0684
- Cogan JD et al. Heterogeneous growth hormone (GH) gene mutations in familial GH deficiency. J Clin Endocrinol Metab 76:1224-8 (1993) PMID:8496314 [IGHD1A/1B]
- Phillips JA 3rd and Cogan JD. Genetic basis of endocrine disease. 6. Molecular basis of familial human growth hormone deficiency. J Clin Endocrinol Metab 78:11-6 (1994) PMID:8288694 [IGHD2]
- Duriez B et al. An exon-skipping mutation in the btk gene of a patient with X-linked agammaglobulinemia and isolated growth hormone deficiency. FEBS Lett 346:165-70 (1994) PMID:8013627 [IGHD3]
- Wajnrajch MP et al. Nonsense mutation in the human growth hormone-releasing hormone receptor causes growth failure analogous to the little (lit) mouse. Nat Genet 12:88-90 (1996) PMID:8528260 [IGHD4]
- Argente J et al. Defective minor spliceosome mRNA processing results in isolated familial growth hormone deficiency. EMBO Mol Med 6:299-306 (2014) PMID:24480542 [IGHD5]
